Pathway: L-proline biosynthesis
Organism: Carboxydothermus hydrogenoformans (strain ATCC BAA-161 / DSM 6008 / Z-2901)

Class: Amino-acid biosynthesis

Sub-pathway: L-glutamate 5-semialdehyde from L-glutamate
Step 1 of 2: Glutamate 5-kinase, gene proB (CHY_0380), UniProt Q3AF41, EC 2.7.2.11
  L-glutamate + ATP = L-glutamyl 5-phosphate + ADP [RHEA:14877]
  Location: Cytoplasm
  Function: Catalyzes the transfer of a phosphate group to glutamate to form L-glutamate 5-phosphate.
  Evidence for the pathway: by sequence model
Step 2 of 2: Gamma-glutamyl phosphate reductase, gene proA (CHY_0383), UniProt Q3AF39, EC 1.2.1.41
  L-glutamate 5-semialdehyde + phosphate + NADP(+) = L-glutamyl 5-phosphate + NADPH + H(+) [RHEA:19541]
  Location: Cytoplasm
  Function: Catalyzes the NADPH-dependent reduction of L-glutamate 5-phosphate into L-glutamate 5-semialdehyde and phosphate. The product spontaneously undergoes cyclization to form 1-pyrroline-5-carboxylate.
  Evidence for the pathway: by sequence model
